Organism: Escherichia coli str. K-12 substr. MG1655
Source: Abasy Atlas
Method: natural decomposition of the regulatory network into locally independent modules

Genes:
- fhlA: FhlA transcriptional activator
- focB: FocB formate FNT transporter
- hydN: putative electron transport protein HydN
- hyfA: hydrogenase 4, component A
- hyfB: hydrogenase 4, component B
- hyfC: hydrogenase 4, component C
- hyfD: hydrogenase 4, component D
- hyfE: hydrogenase 4, component E
- hyfF: hydrogenase 4, component F
- hyfG: hydrogenase 4, large subunit
- hyfH: hydrogenase 4, component H
- hyfI: hydrogenase 4, small subunit
- hyfJ: hydrogenase 4 component J, putative protein processing element
- hyfR: HyfR DNA-binding transcriptional activator
- hypA: accessory protein for nickel incorporation into hydrogenase 3
- hypB: accessory protein for nickel incorporation into hydrogenase isoenzymes
- hypC: HypC, protein involved in hydrogenase 3 maturation
- hypD: HypD, scaffold protein for assembly of the Fe-(CN)2CO cofactor
- hypE: hydrogenase maturation protein, carbamoyl dehydratase
- hypF: hydrogenase maturation protein, carbamoyltransferase

Regulatory module: Module M56.15: cellular protein modification process
Enriched processes: cellular protein modification process (GO:0006464, q = 2.1e-02); ATP synthesis coupled electron transport (GO:0042773, q = 1.2e-02); protein maturation (GO:0051604, q = 1.0e-08)
